Data on one enzyme class from the literature (BRENDA) (part 5 of 8)
Reaction: D-glucose 6-phosphate + NADP+ = 6-phospho-D-glucono-1,5-lactone + NADPH + H+
Substrates and products in Deinococcus radiophilus: D-glucose 6-phosphate + NAD+ -> D-glucono-1,5-lactone 6-phosphate + NADH + H+ [Sung 2007]; D-glucose 6-phosphate + NADP+ -> D-glucono-1,5-lactone 6-phosphate + NADPH + H+ [Sung 2007]
Cofactors in Deinococcus radiophilus: NAD+ (dual coenzyme specificity for NAD+ and NADP+, G6PDH-1) [Sung 2007]; NAD+ (dual coenzyme specificity for NAD+ and NADP+, G6PDH-2) [Sung 2007]; NADP+ (dual coenzyme specificity for NAD+ and NADP+, G6PDH-1) [Sung 2007]; NADP+ (dual coenzyme specificity for NAD+ and NADP+, G6PDH-2) [Sung 2007]
Metals and ions in Deinococcus radiophilus: Ag+ (1 mM, 1.6fold activation, G6PDH-2) [Sung 2007]; Cd2+ (1 mM, 1.3fold activation, G6PDH-2) [Sung 2007]
Inhibitors (-) in Deinococcus radiophilus: ATP (2.0 mM, 65% inhibition, G6PDH-2; G6PDH-1) [Sung 2007]; beta-naphthoquinone-4-sulfonic acid (1 mM, 68% inhibition, G6PDH-1; 1 mM, 81% inhibition, G6PDH-2) [Sung 2007]; Cd2+ (1 mM, 53% inhibition, G6PDH-1) [Sung 2007]; Cu2+ (1 mM, 24% inhibition, G6PDH-1; 1 mM, 78% inhibition, G6PDH-2) [Sung 2007]; EDTA (5 mM, 85% inhibition, G6PDH-1; 5 mM, 97% inhibition, G6PDH-2) [Sung 2007]; Hg2+ (1 mM, 47% inhibition, G6PDH-2; 1 mM, 84% inhibition, G6PDH-1) [Sung 2007]; oleic acid (G6PDH-1 is more susceptible to oleic acid than G6PDH-2) [Sung 2007]; Zn2+ (1 mM, 83% inhibition, G6PDH-2; 1 mM, 94% inhibition, G6PDH-1) [Sung 2007]
Specific activity in Deinococcus radiophilus: 1033 µmol/min/mg (cofactor: NADP+, G6PDH-2) [Sung 2007]; 1077 µmol/min/mg (cofactor: NAD+, G6PDH-2) [Sung 2007]; 2890 µmol/min/mg (cofactor: NADP+, G6PDH-1) [Sung 2007]; 3078 µmol/min/mg (cofactor: NAD+, G6PDH-1) [Sung 2007]
Source tissue in Deinococcus radiophilus: G6PDH-2 is detected throughout the growth phase [Sung 2007]; the enzyme is detected throughout the growth phase. The substantial increase in G6PDH-1 observed at stationary phase or as the results of external oxidative stress indicates that this enzyme is inducible under stressful environmental conditions [Sung 2007]
Subunits in Deinococcus radiophilus: dimer (2 * 60000, G6PDH-2, SDS-PAGE) [Sung 2007]; tetramer (4 * 35200, G6PDH-1, SDS-PAGE) [Sung 2007]
Molecular weight in Deinococcus radiophilus: 35200 Da (4 * 35200, G6PDH-1, SDS-PAGE) [Sung 2007]; 60000 Da (2 * 60000, G6PDH-2, SDS-PAGE) [Sung 2007]; 110000 Da (G6PDH-2, gel filtration) [Sung 2007]; 130000 Da (G6PDH-1, gel filtration) [Sung 2007]
pH optimum in Deinococcus radiophilus: 8 (G6PDH-1) [Sung 2007]; 8 (G6PDH-2) [Sung 2007]
Temperature optimum in Deinococcus radiophilus: 30 °C (G6PDH-1) [Sung 2007]; 30 °C (G6PDH-2) [Sung 2007]
pI in Deinococcus radiophilus: 5.7 (isoelectric focusing, pH-range 3-10, G6PDH-2) [Sung 2007]; 6.4 (isoelectric focusing, pH-range 3-10, G6PDH-1) [Sung 2007]
Thermal stability in Deinococcus radiophilus: 70 °C (30 min, G6PDH-1 retains 40% of its activity) [Sung 2007]; 70 °C (30 min, G6PDH-2 retains 35% of its activity) [Sung 2007]
Purification in Deinococcus radiophilus: G6PDH-1 [Sung 2007]; G6PDH-2 [Sung 2007]
Reaction and mechanism in Ovis aries: D-glucose 6-phosphate + NADP+ = 6-phospho-D-glucono-1,5-lactone + NADPH + H+ (the adult kidney cortex enzyme shows a ping pong bi bi kinetic mechanism, while the lamb kidney enzyme obeys an ordered bi bi mechanism, thus the kinetic mechanism alters due to aging) [Ulusu 2006]
Natural substrates and products in Ovis aries: D-glucose 6-phosphate + NADP+ -> D-glucono-1,5-lactone 6-phosphate + NADPH + H+ (key enzyme catalyzing the first step of the hexose monophosphate shunt pathway) [Beydemir 2002]; D-glucose 6-phosphate + NADP+ + H2O -> D-gluconate 6-phosphate + NADPH + H+ (the enzyme is responsible for the production of NADPH, which is required for biosynthetic reactions and protection of cells from free radicals) [Ulusu 2006]
Substrates and products in Ovis aries: D-glucose 6-phosphate + NADP+ -> D-glucono-1,5-lactone 6-phosphate + NADPH + H+ [Beydemir 2002]; D-glucose 6-phosphate + NADP+ + H2O -> D-gluconate 6-phosphate + NADPH + H+ [Ulusu 2006]
Cofactors in Ovis aries: NADP+ [Beydemir 2002, Ulusu 2006]
Inhibitors (-) in Ovis aries: amikacin (in vitro, noncompetitive) [Beydemir 2002]; gentamicin sulfate (in vitro, noncompetitive) [Beydemir 2002]; penicillin G potassium (in vitro, noncompetitive) [Beydemir 2002]
Ki in Ovis aries: 0.308 mM for gentamicin sulfate (pH 8.0, 25°C) [Beydemir 2002]; 0.748 mM for penicillin G potassium (pH 8.0, 25°C) [Beydemir 2002]; 12.25 mM for (((6-(4-tolyl)thieno[2,3-d]pyrimidin-4-yl)amino)methylene)diphosphonic acid (pH 8.0, 25°C) [Beydemir 2002]
KM in Ovis aries: 0.000012 mM for NADP+ (pH 8.0, 25°C) [Beydemir 2002]; 0.036 mM for D-glucose 6-phosphate (pH 8.0, 25°C) [Beydemir 2002]; ping pong bi bi kinetic mechanism [Ulusu 2006]; 0.0147 mM for NADP+ (pH 7.4, 37°C) [Ulusu 2006]; 0.041 mM for D-glucose 6-phosphate (pH 7.4, 37°C) [Ulusu 2006]
Specific activity in Ovis aries: 4.64 µmol/min/mg (purified enzyme) [Beydemir 2002]; 27.69 µmol/min/mg (purified kidney cortex enzyme) [Ulusu 2006]
Localisation in Ovis aries: cytosol [Ulusu 2006]
Source tissue in Ovis aries: erythrocyte [Beydemir 2002]; kidney cortex [Ulusu 2006]; G6PD activity is higher in healthy small rather than large follicles, with similar glutathione concentration in both cases. Activity of G6PD decreases in atretic small follicles, but not in large ones. Specific activity of G6PD and glutathione concentrations in the atretic follicular fluid are lower than those in granulosa cells (10- and 5times respectively) in all kind of follicles. The higher G6PD activity in the small follicles may be related to granulosa cell proliferation, follicular growth, and a lower sensitivity to oxidative stress when compared with large follicles. Lower G6PD activity in large follicles indicating a higher susceptibility to oxidative stress associates to apoptosis progression in follicle atresia [Ortega-Camarillo 2009]
Subunits in Ovis aries: dimer (2 * 66880, SDS-PAGE) [Beydemir 2002]
Molecular weight in Ovis aries: 66880 Da (2 * 66880, SDS-PAGE) [Beydemir 2002]; 120000 Da (gel filtration) [Beydemir 2002]
pH optimum in Ovis aries: 8 [Beydemir 2002]; 7.4 [Ulusu 2006]
pH range in Ovis aries: 5-10 (pH profile) [Ulusu 2006]
Temperature optimum in Ovis aries: 25 °C (assay at) [Beydemir 2002]; 45 °C [Ulusu 2006]
Temperature range in Ovis aries: 20-60 °C (temperature profile) [Ulusu 2006]
pH stability in Ovis aries: 8.5 (stable) [Beydemir 2002]; 6.5-10 (stable, purified enzyme) [Ulusu 2006]
Purification in Ovis aries: 1189fold by ammonium sulfate precipitation and 2',5'-ADP affinity chromatography [Beydemir 2002]; native enzyme 1384fold from kidney cortex by ultracentrifugation, 2',5'-ADP affinity and anion exchange chromatography [Ulusu 2006]
Natural substrates and products in Brugia malayi: D-glucose 6-phosphate + NADP+ -> D-glucono-1,5-lactone 6-phosphate + NADPH + H+ [Verma 2013]
Cofactors in Brugia malayi: NADP+ [Verma 2013]
Metals and ions in Brugia malayi: Mg2+ (required) [Verma 2013]
Activators (+) in Brugia malayi: guanosine hydrochloride (the enzyme shows a sharp loss in activity above 0.75 M, but is activated by low concentrations of 0.2 M of GdmCl) [Verma 2013]; N-ethylmaleimide (blocking the SH group leads to activation of rBmG6PD activity) [Verma 2013]
Inhibitors (-) in Brugia malayi: adenosine 5' [beta,gamma-amido] triphosphate [Verma 2013]; adenosine 5' [beta-thio] diphosphate [Verma 2013]; adenosine 5' [gamma-thio] triphosphate [Verma 2013]; ADP (15% inhibition at 2 mM) [Verma 2013]; AMP (5% inhibition at 2 mM) [Verma 2013]; ATP (31% inhibition at 5 mM, non-competitive inhibition with respect to D-glucose 6-phosphate) [Verma 2013]; Cu2+ [Verma 2013]; guanosine hydrochloride (the enzyme shows a sharp loss in activity above 0.75 M, but is activated by low concentrations of 0.2 M of GdmCl) [Verma 2013]; K+ [Verma 2013]; Li+ [Verma 2013]; Na+ [Verma 2013]; NADPH (competitive inhibition with respect to NADP+ and D-glucose 6-phosphate) [Verma 2013]; phosphoenol pyruvate (25% inhibition at 10 mM) [Verma 2013]; suramin (77% inhibition at 0.05 mM) [Verma 2013]
Ki in Brugia malayi: 0.025 mM for NADPH (versus D-glucose 6-phosphate, pH 8.0, 25°C) [Verma 2013]; 0.04 mM for NADPH (versus NADP+, pH 8.0, 25°C) [Verma 2013]; 6.5 mM for ATP (pH 8.0, 25°C) [Verma 2013]
KM in Brugia malayi: Michaelis-Menten kinetics [Verma 2013]
Function in Brugia malayi: metabolism (regulatory enzyme of the pentose phosphate pathway) [Verma 2013]
Subunits in Brugia malayi: rBmG6PD is composed of 37% alpha-helices and 26% beta-sheets [Verma 2013]; tetramer (4 * 75000, recombinant His-tagged enzyme, SDS-PAGE) [Verma 2013]
Molecular weight in Brugia malayi: 75000 Da (4 * 75000, recombinant His-tagged enzyme, SDS-PAGE) [Verma 2013]; 300000 Da (recombinant His-tagged enzyme, gel filtration) [Verma 2013]
pH optimum in Brugia malayi: 8.5 [Verma 2013]
Temperature optimum in Brugia malayi: 40 °C [Verma 2013]
Thermal stability in Brugia malayi: 50 °C (purified recombinant His-tagged enzyme, inactivation) [Verma 2013]
Stability in Brugia malayi: unfolding equilibrium of rBmG6PD with GdmCl/urea shows the triphasic unfolding pattern along with the highly stable intermediate obtained by GdmCl [Verma 2013]
Cloning in Brugia malayi: recombinant expression of His-tagged enzyme in Escherichia coli strain C41 [Verma 2013]
Purification in Brugia malayi: recombinant His-tagged enzyme from Escherichia coli strain C41 by nickel affinity chromatography [Verma 2013]
Natural substrates and products in Saccharomyces cerevisiae: D-glucose 6-phosphate + NADP+ + H2O -> D-gluconate 6-phosphate + NADPH + H+ [Martins das Neves 2005]; D-glucose 6-phosphate + NADP+ -> 6-phospho-D-glucono-1,5-lactone + NADPH + H+ [Nguyen 2014]
Substrates and products in Saccharomyces cerevisiae: D-glucose 6-phosphate + NADP+ -> D-glucono-1,5-lactone 6-phosphate + NADPH + H+ [Martins das Neves 2007]
Cofactors in Saccharomyces cerevisiae: NADP+ [Martins das Neves 2005, Nguyen 2014]
Inhibitors (-) in Saccharomyces cerevisiae: (2R,3R)-2-(3,4-dihydroxyphenyl)-5,7-dihydroxy-3,4-dihydro-2H-chromen-3-yl 3,4,5-trihydroxybenzoate [Shin 2008]; (2R,3R)-5,7-dihydroxy-2-(3,4,5-trihydroxyphenyl)-3,4-dihydro-2H-chromen-3-yl 3,4,5-trihydroxybenzoate [Shin 2008]; (2S,3R)-2-(3,4-dihydroxyphenyl)-5,7-dihydroxy-3,4-dihydro-2H-chromen-3-yl 3,4,5-trihydroxybenzoate [Shin 2008]; (2S,3R)-5,7-dihydroxy-2-(3,4,5-trihydroxyphenyl)-3,4-dihydro-2H-chromen-3-yl 3,4,5-trihydroxybenzoate [Shin 2008]; 6-amino-NAD+ (irreversibly inhibits G6PD) [Gupte 2008]; 6-amino-NADP+ (irreversibly inhibits G6PD) [Gupte 2008]
IC50 in Saccharomyces cerevisiae: 0.00018 mM for (2R,3R)-2-(3,4-dihydroxyphenyl)-5,7-dihydroxy-3,4-dihydro-2H-chromen-3-yl 3,4,5-trihydroxybenzoate [Shin 2008]; 0.00023 mM for (2S,3R)-5,7-dihydroxy-2-(3,4,5-trihydroxyphenyl)-3,4-dihydro-2H-chromen-3-yl 3,4,5-trihydroxybenzoate [Shin 2008]; 0.00024 mM for (2S,3R)-2-(3,4-dihydroxyphenyl)-5,7-dihydroxy-3,4-dihydro-2H-chromen-3-yl 3,4,5-trihydroxybenzoate [Shin 2008]; 0.00025 mM for (2R,3R)-5,7-dihydroxy-2-(3,4,5-trihydroxyphenyl)-3,4-dihydro-2H-chromen-3-yl 3,4,5-trihydroxybenzoate [Shin 2008]
Function in Saccharomyces cerevisiae: metabolism (the enzyme plays an important role in the detoxification response of yeast to vanillin) [Nguyen 2014]; malfunction (disruption of glucose-6-phosphate dehydrogenase (ZWF1), 6-phosphogluconate dehydrogenase GND1 and 6-phosphogluconate dehydrogenase GND2 genes can decrease the ability of yeast cells to reproduction in the exponential phase of culture) [Kwolek-Mirek 2019]; physiological function (the enzyme is responsible for NADPH formation in the pentose phosphate pathway) [Kwolek-Mirek 2019]
Localisation in Saccharomyces cerevisiae: intracellular [Martins das Neves 2005]; soluble [Martins das Neves 2005]
Source tissue in Saccharomyces cerevisiae: commercial preparation [Tortora 1982]; culture condition (the highest glucose 6-phosphate dehydrogenase activity occurrs when the glucose solution is fed into the fermenter through the decreasing linear mode) [Martins das Neves 2007]
Variants in Saccharomyces cerevisiae: construction of a genetically modified yeast using DNA recombination technique and the PGK1 promoter, optimization of pH, temperature, dissolved oxygen, and composition of the culture medium, to achieve a high enzyme production rate, growth through a batch fermentation process, overview [Martins das Neves 2005]
Thermal stability in Saccharomyces cerevisiae: 47 °C (50 min, the enzyme is completely inactivated either in the cell free extract or in the concentrated fraction. The thermodynamic parameters of G6PD thermal inactivation suggests the occurrence of two inactivation events both related to breaking of bonds responsible for the active dimer integrity: one, prevailing at low temperature, likely led to the formation of a less active dimer, while the other, prevailing at high temperature, is responsible for the formation of a totally inactive dimer or monomer) [Hasmann 2007b]
Purification in Saccharomyces cerevisiae: continuous counter-current purification of glucose-6-phosphate dehydrogenase from Saccharomyces cerevisiae cells by liquid-liquid extraction using reverse micelles. A biocompatible reverse micellar system consisting of 0.05 M soybean lecithin (zwitterionic surfactants) in isooctane with hexanol is employed to study the influence of different flow-rates on G6PD purification. The results show that the reverse micellar system is able to remove proteins (impurities) from the cell-free. The enzyme recovery yield varies from 32% to 115% and G6PD purification factor from 1.0 to 2.2, under flow-rates ranging from 1.6:1.6 mL/min to 6.0:6.0 ml/min for both phases (micellar and aqueous phases). The steady hold-up values demonstrate that the mass transfer capability of this extraction apparatus is practically constant. The continuous counter-current purification system employed proves to be useful for purifying glucose-6-phosphate dehydrogenase and for maintaining the enzyme activity [Hasmann 2007a]; glucose-6-phosphate dehydrogenase from commercial Saccharomyces cerevisiae was concentrated by reverse micelles liquid-liquid extraction using soybean lecithin. Five successive cycles of extraction ensured a G6PD purification factor of 5.4. The kinetic and thermodynamic properties either of the concentrated fraction or the cell free extract are investigated. While the Michaelis constant for glucose-6-phosphate is almost independent of the presence of cell debris, the maximum initial activity is about 16% higher in its absence. The extraction seems to slightly improve both the enzyme activity and stability [Hasmann 2007b]
Renaturation in Saccharomyces cerevisiae: inactivated by potassium myristate [Tortora 1982]
Reaction and mechanism in Mus musculus: D-glucose 6-phosphate + NADP+ = 6-phospho-D-glucono-1,5-lactone + NADPH + H+ (reaction mechanism is important for regulation) [Velasco 1994]
Natural substrates and products in Mus musculus: D-glucose 6-phosphate + H2O + NADP+ <=> D-gluconate 6-phosphate + NADPH + H+ (product: 6-phosphoglucono-delta-lactone) [Lee 1982]; D-glucose 6-phosphate + H2O + NADP+ -> D-gluconate 6-phosphate + NADPH + H+ [Velasco 1994]; D-glucose 6-phosphate + NADP+ -> D-glucono-1,5-lactone 6-phosphate + NADPH + H+ (G6PDH is the rate-limiting step in the formation of NADPH via the triphosphate, and is responsible for the major supply of NADPH in the cell) [Tome 2006]; D-glucose 6-phosphate + NADP+ -> 6-phospho-D-glucono-1,5-lactone + NADPH + H+ [De la Rosa 2021]
Substrates and products in Mus musculus: D-glucose 6-phosphate + H2O + NADP+ -> D-gluconate 6-phosphate + NADPH + H+ (product: glucono-delta-lactone-6-phosphate) [Velasco 1994]; D-glucose 6-phosphate + NADP+ -> D-glucono-1,5-lactone 6-phosphate + NADPH + H+ [Tome 2006]; G6PD overexpressed in adipocytes in obese (including db/db, ob/ob and diet-induced obesity) mice, in adipocytes and stromal-vascular cells in diabetic db/db mice, and in adipocytes cultured under high-glucose conditions in vitro induces the expression of NADPH oxidase and leads to an increase in oxidative stress [Gupte 2008]
Cofactors in Mus musculus: NADP+ [Lee 1982, Velasco 1994, Tome 2006]; NADPH [Lee 1982]
Inhibitors (-) in Mus musculus: NADPH (inhibition patterns of substrates and product) [Velasco 1994]; quartz (24 h incubation with quartz particles (80 microg/cm(2)) inhibits G6PD activity by 70%. Inhibition is fully prevented by glutathione. Silica exerts on G6PD an oxidative damage) [Polimeni 2008]
Function in Mus musculus: physiological function (G6PD-deficient mice have smaller islets and impaired glucose tolerance compared with control mice, which suggests that G6PD deficiency per se leads to beta-cell dysfunction and death) [Zhang 2010]; metabolism (moderate overexpression of the enzyme (G6PD) can protect beta-cells from age-associated oxidative stress thus reducing the risk of developing type 2 diabetes) [De la Rosa 2021]; physiological function (critical enzyme to provide NADPH) [De la Rosa 2021]
Expression in Mus musculus: down-regulated (high glucose level inhibits G6PD expression) [Zhang 2010]
Source tissue in Mus musculus: kidney [Lee 1982]; erythrocyte [Schraven 1988]; liver [Schraven 1988, Velasco 1994]; WEHI7.2 cell (murine thymic lymphoma cells) [Tome 2006]; alveolar macrophage [Polimeni 2008]; MIN-6 cell [Zhang 2010]; pancreatic beta cell (moderate overexpression of the enzyme (G6PD) can protect beta-cells from age-associated oxidative stress thus reducing the risk of developing type 2 diabetes. The animal show an improved glucose tolerance and insulin sensitivity when compared to old age-matched wild type ones) [De la Rosa 2021]
Variants in Mus musculus: stable overexpression in WEHI7.2 murine thymic lymphoma cells models glucose deprivation and sensitizes lymphoma cells to dexamethasone-induced apoptosis, overview, G6PDH-overexpressing WEHI7.2 cells are more sensitive to oxidative stress and glucocorticoids [Tome 2006]
Subunits in Mus musculus: tetramer (4 * 60000, SDS-PAGE) [Lee 1982]; tetramer (4 * 31000, SDS-PAGE) [Velasco 1994]
Molecular weight in Mus musculus: 60000 Da (4 * 60000, SDS-PAGE) [Lee 1982]; 240000 Da [Lee 1982]; 31000 Da (4 * 31000, SDS-PAGE) [Velasco 1994]; 117000 Da (gel filtration) [Velasco 1994]
Cloning in Mus musculus: overexpression in WEHI7.2 cells [Tome 2006]
Reaction and mechanism in Aspergillus aculeatus: D-glucose 6-phosphate + NADP+ = 6-phospho-D-glucono-1,5-lactone + NADPH + H+ (ternary-complex mechanism) [Ibraheem 2005]
Natural substrates and products in Aspergillus aculeatus: D-glucose 6-phosphate + NADP+ -> D-glucono-1,5-lactone 6-phosphate + NADPH + H+ (inhibition by divalent metal ions, at low NADPH /NADP+ ratio, is another means of controlling the pentose phosphate pathway) [Ibraheem 2005]
Substrates and products in Aspergillus aculeatus: D-glucose 6-phosphate + NADP+ -> D-glucono-1,5-lactone 6-phosphate + NADPH + H+ (the substrate specificity is extremely strict) [Ibraheem 2005]; no activity with glucose and glucosamine 6-phosphate [Ibraheem 2005]
Cofactors in Aspergillus aculeatus: NADP+ (specific for, no activity with NAD+) [Ibraheem 2005]
Inhibitors (-) in Aspergillus aculeatus: ADP [Ibraheem 2005]; ATP [Ibraheem 2005]; Co2+ (competitive, 60% inhibition at 0.01 mM) [Ibraheem 2005]; fructose 6-phosphate [Ibraheem 2005]; product and dead-end inhibition studies, overview, no inhibition by AMP [Ibraheem 2005]; NADP+ (substrate inhibition) [Ibraheem 2005]; NADPH (product inhibition) [Ibraheem 2005]; phosphoenolpyruvate [Ibraheem 2005]; Zn2+ (competitive, 40% inhibition at 0.01 mM) [Ibraheem 2005]
Ki in Aspergillus aculeatus: 0.0047 mM for Co2+ (pH 7.5) [Ibraheem 2005]; 0.0066 mM for Zn2+ (pH 7.5) [Ibraheem 2005]; 0.02 mM for NADPH (pH 7.5, versus NADP+) [Ibraheem 2005]; 0.023 mM for NADP+ (pH 7.5) [Ibraheem 2005]; 0.041-0.043 mM for NADPH (pH 7.5, versus D-glucose 6-phosphate) [Ibraheem 2005]
KM in Aspergillus aculeatus: kinetics, kinetic mechanism analysis, ternary-complex mechanism, overview [Ibraheem 2005]; 0.006 mM for NADP+ (pH 7.5) [Ibraheem 2005]; 0.075 mM for D-glucose 6-phosphate (pH 7.5) [Ibraheem 2005]
kcat in Aspergillus aculeatus: 83 s-1 for D-glucose 6-phosphate (pH 7.5) [Ibraheem 2005]
Specific activity in Aspergillus aculeatus: 220 µmol/min/mg (purified enzyme) [Ibraheem 2005]
Localisation in Aspergillus aculeatus: soluble [Ibraheem 2005]
Source tissue in Aspergillus aculeatus: mycelium [Ibraheem 2005]
Subunits in Aspergillus aculeatus: dimer (2 * 52000, SDS-PAGE) [Ibraheem 2005]
Molecular weight in Aspergillus aculeatus: 52000 Da (2 * 52000, SDS-PAGE) [Ibraheem 2005]; 105000 Da (gel filtration) [Ibraheem 2005]
pH optimum in Aspergillus aculeatus: 7.5 (assay at) [Ibraheem 2005]
Thermal stability in Aspergillus aculeatus: 55 °C (purified enzyme, rapid and irreversible inactivation, half life: 3.2 min, in presence of substrate D-glucose 6-phosphate 7.5 min) [Ibraheem 2005]
Purification in Aspergillus aculeatus: native enzyme 230fold to homogeneity by ammonium sulfate fractionation, affinity chromatography, and gel filtration [Ibraheem 2005]
Reaction and mechanism in Canis lupus familiaris: D-glucose 6-phosphate + NADP+ = 6-phospho-D-glucono-1,5-lactone + NADPH + H+ (rapid equilibrium random bi bi kinetic mechanism) [Oezer 2002]
Natural substrates and products in Canis lupus familiaris: D-glucose 6-phosphate + NAD(P)+ -> D-glucono-1,5-lactone 6-phosphate + NAD(P)H (key enzyme catalyzing the first step of the pentose phosphate pathway generating NADPH for anabolic metabolsim pathways and protection systems in the liver) [Oezer 2002]
Substrates and products in Canis lupus familiaris: 2-deoxy-D-glucose 6-phosphate + NADP+ -> 2-deoxy-D-glucono-1,5-lactone 6-phosphate + NADPH [Oezer 2002]; D-glucose 6-phosphate + deamino-NADP+ -> D-glucono-1,5-lactone 6-phosphate + deamino-NADPH [Oezer 2002]; D-glucose 6-phosphate + NADP+ -> D-glucono-1,5-lactone 6-phosphate + NADPH + H+ [Oezer 2002]
Cofactors in Canis lupus familiaris: deamino-NADP+ (not as effective as NADP+) [Oezer 2002]; NADP+ [Oezer 2002]
Metals and ions in Canis lupus familiaris: Mg2+ (required, can substitute for Mn2+) [Oezer 2002]; Mn2+ (required, can substitute for Mg2+) [Oezer 2002]; high ionic strength inactivates the enzyme [Oezer 2002]
Inhibitors (-) in Canis lupus familiaris: NADPH (has a regulatory role in pentaose phosphate pathway) [Oezer 2002]
Ki in Canis lupus familiaris: 0.012 mM for NADPH (pH 7.4, 37°C) [Oezer 2002]
KM in Canis lupus familiaris: kinetics and thermodynamics, rapid equilibrium random bi bi kinetic model [Oezer 2002]; 0.01 mM for NADP+ (pH 7.4, 37°C, with D-glucose 6-phosphate or 2-deoxy-D-glucose 6-phosphate) [Oezer 2002]; 0.122 mM for D-glucose 6-phosphate (pH 7.4, 37°C, with NADP+ or deamino-NADP+) [Oezer 2002]; 2-3 mM for deamino-NADP+ (pH 7.4, 37°C, with D-glucose 6-phosphate) [Oezer 2002]; 24 mM for 2-deoxy-D-glucose 6-phosphate (pH 7.4, 37°C, with NADP+) [Oezer 2002]
Specific activity in Canis lupus familiaris: 130 µmol/min/mg (purified enzyme) [Oezer 2002]
Source tissue in Canis lupus familiaris: erythrocyte [Schraven 1988]; liver [Schraven 1988, Oezer 2002]
Subunits in Canis lupus familiaris: dimer (2 * 52500, SDS-PAGE) [Oezer 2002]; low pH value and low ionic strength cause aggregation of the enzyme in active oligomeric forms, e.g. as tetramer or hexamer [Oezer 2002]
Molecular weight in Canis lupus familiaris: native PAGE [Oezer 2002]; 52500 Da (2 * 52500, SDS-PAGE) [Oezer 2002]
pH optimum in Canis lupus familiaris: 7.8 [Oezer 2002]
pH range in Canis lupus familiaris: high pH value inactivates the enzyme [Oezer 2002]
Temperature optimum in Canis lupus familiaris: 37 °C (assay at) [Oezer 2002]
Purification in Canis lupus familiaris: 2000fold by 2times 2',5'-ADP affinity chromatography and gel filtration [Oezer 2002]
Natural substrates and products in Trypanosoma brucei: D-glucose 6-phosphate + H2O + NADP+ <=> D-gluconate 6-phosphate + NADPH + H+ (product: 6-phosphoglucono-delta-lactone) [Heise 1999]
Substrates and products in Trypanosoma brucei: D-glucose 6-phosphate + NADP+ -> D-glucono-1,5-lactone 6-phosphate + NADPH + H+ [Cordeiro 2009]
Cofactors in Trypanosoma brucei: NADP+ [Heise 1999]
Inhibitors (-) in Trypanosoma brucei: dehydroepiandrosterone (uncompetitively inhibits bloodstream form cells) [Cordeiro 2009]; epiandrosterone (uncompetitively inhibits bloodstream form cells) [Cordeiro 2009]; RNAi (mediates reduction of the G6PDH level in bloodstream form cells) [Cordeiro 2009]
Ki in Trypanosoma brucei: 0.00046 mM for epiandrosterone (in the presence of NADP+) [Cordeiro 2009]; 0.00049 mM for epiandrosterone (in the presence of D-glucose 6-phosphate) [Cordeiro 2009]; 0.0011 mM for dehydroepiandrosterone (in the presence of NADP+) [Cordeiro 2009]; 0.0017 mM for dehydroepiandrosterone (in the presence of D-glucose 6-phosphate) [Cordeiro 2009]
KM in Trypanosoma brucei: 0.0053 mM for NADP+ [Heise 1999]; 0.138 mM for D-glucose 6-phosphate [Heise 1999]; 0.0094 mM for NADP+ [Cordeiro 2009]; 0.0578 mM for D-glucose 6-phosphate [Cordeiro 2009]
kcat in Trypanosoma brucei: 16.4 s-1 for D-glucose 6-phosphate [Cordeiro 2009]
Specific activity in Trypanosoma brucei: 0.007-0.009 µmol/min/mg (cellular extract) [Heise 1999]; 14 µmol/min/mg (purified enzyme) [Heise 1999]
Localisation in Trypanosoma brucei: cytosol [Heise 1999]; glycosome [Heise 1999]
Source tissue in Trypanosoma brucei: procyclic form [Heise 1999]
Subunits in Trypanosoma brucei: dimer (2 * 62000, SDS-PAGE) [Heise 1999]
Molecular weight in Trypanosoma brucei: 62000 Da (2 * 62000, SDS-PAGE) [Heise 1999]; 158000 Da (gel filtration) [Heise 1999]
pH optimum in Trypanosoma brucei: 9 [Heise 1999]
Cloning in Trypanosoma brucei: N-terminally His-tagged recombinant G6PDH expressed in Escherichia coli BL21 transformed with recombinant pET28 plasmid [Cordeiro 2009]
Purification in Trypanosoma brucei: to homogeneity by a single nickel affinity chromatographic step [Cordeiro 2009]
Application in Trypanosoma brucei: drug development (Trypanosoma brucei G6PDH is a valid drug target for human steroids. Inhibition of G6PDH by dehydroepiandrosterone derivatives may lead to the development of a new class of anti-trypanosomatid compounds) [Cordeiro 2009]

Enzyme: EC 1.1.1.49: glucose-6-phosphate dehydrogenase (NADP+).
Protein in Deinococcus radiophilus: studied in [Sung 2007]
Names used in Deinococcus radiophilus: G6PDH-1 [Sung 2007]; G6PDH-2 [Sung 2007]
Protein in Ovis aries: studied in [Beydemir 2002, Ulusu 2006, Laliotis 2007, Ortega-Camarillo 2009]
Names used in Ovis aries: G6PD [Beydemir 2002, Laliotis 2007, Ortega-Camarillo 2009]; glucose-6-phosphate dehydrogenase [Beydemir 2002]; G-6-PD [Ulusu 2006]
Protein in Brugia malayi: studied in [Verma 2013]
Names used in Brugia malayi: G6PD [Verma 2013]
Protein in Saccharomyces cerevisiae: studied in [Tortora 1982, Hasmann 2007a, Shin 2008, Hasmann 2007b, Gupte 2008, Nguyen 2014]; constitutive enzyme [Martins das Neves 2005]; W303-181, having the plasmid YEpPGK-G6P (built by coupling the vector YEPLAC 181 with the promoter phosphoglycerate kinase 1) [Martins das Neves 2007]; ZWF1 (P11412) (MATalpha his3DELTA1 leu2DELTA0 lys2DELTA0 ura3DELTA0) [Kwolek-Mirek 2019]
Names used in Saccharomyces cerevisiae: G6PDH [Martins das Neves 2005, Nguyen 2014]; glucose 6-phosphate dehydrogenase [Martins das Neves 2005, Martins das Neves 2007]; G6PD [Shin 2008, Hasmann 2007b, Gupte 2008]; glucose-6-phosphate dehydrogenase [Shin 2008, Nguyen 2014, Kwolek-Mirek 2019]; Zwf1p [Kwolek-Mirek 2019]
Protein in Mus musculus: studied in [Lee 1982, Schraven 1988, Velasco 1994, Tome 2006, Polimeni 2008, Gupte 2008, Zhang 2010, De la Rosa 2021]
Names used in Mus musculus: G6PD [Tome 2006, Polimeni 2008, Gupte 2008, De la Rosa 2021]; glucose 6-phosphate dehydrogenase [Tome 2006]; glucose-6-phosphate dehydrogenase [De la Rosa 2021]
Protein in Aspergillus aculeatus: filamentous fungus isolated from infected tongue of a human patient [Ibraheem 2005]
Names used in Aspergillus aculeatus: G6PD [Ibraheem 2005]; glucose 6-phosphate dehydrogenase [Ibraheem 2005]
Protein in Canis lupus familiaris: studied in [Schraven 1988, Oezer 2002]
Names used in Canis lupus familiaris: G6PD [Oezer 2002]; glucose-6-phosphate dehydrogenase [Oezer 2002]
Protein in Trypanosoma brucei: studied in [Heise 1999]; 427 strain [Cordeiro 2009]
Names used in Trypanosoma brucei: G6PDH [Cordeiro 2009]

References:
[Tortora 1982] Tortora, R.; Burlini, N.; Hanozet, G.M.; Guerritore, A. Reactivation of yeast glucose-6-phosphate dehydrogenase denaturated by saturated fatty acids (1982), Experientia, 38, 427-429.
[Lee 1982] Lee, C.Y. Glucose-6-phosphate dehydrogenase from mouse (1982), Methods Enzymol., 89, 252-257.
[Schraven 1988] Schraven, E.; Gruber, C. Organ- und speziesspezifische Eigenschaften von Glucose-6-phosphatdehydrogenase und deren Beeinflussung durch Molsidomin (1988), Arzneimittelforschung, 38, 36-39.
[Heise 1999] Heise, N.; Opperdoes, F.R. Purification, localisation and characterization of glucose-6-phosphate dehydrogenase of Trypanosoma brucei (1999), Mol. Biochem. Parasitol., 99, 21-32.
[Velasco 1994] Velasco, P.; Barcia, R.; Ibarguren, I.; Sieiro, A.M.; Ramos-Martinez, J.I.; Int. J. Biochem. 26, 195-200 (1994) Purification, characterization and kinetic mechanism of glucose-6-phosphate dehydrogenase from mouse liver
[Oezer 2002] Oezer, N.; Bilgi, C.; Hamdi Ogus, I. Dog liver glucose-6-phosphate dehydrogenase: purification and kinetic properties (2002), Int. J. Biochem. Cell Biol., 34, 253-262.
[Beydemir 2002] Beydemir, S.; Ciftci, M.; Kufrevioglu, O.I. Purification and characterization of glucose 6-phosphate dehydrogenase from sheep erythrocytes and inhibitory effects of some antibiotics on enzyme activity (2002), J. Enzyme Inhib. Med. Chem., 17, 271-277.
[Tome 2006] Tome, M.E.; Johnson, D.B.; Samulitis, B.K.; Dorr, R.T.; Briehl, M.M. Glucose 6-phosphate dehydrogenase overexpression models glucose deprivation and sensitizes lymphoma cells to apoptosis (2006), Antioxid. Redox Signal., 8, 1315-1327.
[Martins das Neves 2005] Martins das Neves, L.C.; Pessoa, A.; Vitolo, M. Production of glucose 6-phosphate dehydrogenase from genetically modified Saccharomyces cerevisiae grown by batch fermentation process (2005), Biotechnol. Prog., 21, 1136-1139.
[Ulusu 2006] Ulusu, N.N.; Tandogan, B. Purification and kinetics of sheep kidney cortex glucose-6-phosphate dehydrogenase (2006), Comp. Biochem. Physiol. B, 143B, 249-255.
[Ibraheem 2005] Ibraheem, O.; Adewale, I.O.; Afolayan, A. Purification and properties of glucose 6-phosphate dehydrogenase from Aspergillus aculeatus (2005), J. Biochem. Mol. Biol., 38, 584-590.
[Martins das Neves 2007] Martins das Neves, L.C.; Pessoa, A.; Vitolo, M. Fed-batch production of glucose 6-Phosphate dehydrogenase using recombinant Saccharomyces cerevisiae (2007), Appl. Biochem. Biotechnol., 137-140, 711-720.
[Hasmann 2007a] Hasmann, F.A.; Cortez, D.V.; Gurpilhares, D.B.; Santos, V.C.; Roberto, I.C.; Pessoa-Junior, A. Continuous counter-current purification of glucose-6-phosphate dehydrogenase using liquid-liquid extraction by reverse micelles (2007), Biochem. Eng. J., 34, 236-241.
[Shin 2008] Shin, E.S.; Park, J.; Shin, J.M.; Cho, D.; Cho, S.Y.; Shin, D.W.; Ham, M.; Kim, J.B.; Lee, T.R. Catechin gallates are NADP+-competitive inhibitors of glucose-6-phosphate dehydrogenase and other enzymes that employ NADP+ as a coenzyme (2008), Bioorg. Med. Chem., 16, 3580-3586.
[Laliotis 2007] Laliotis, G.P.; Bizelis, I.; Argyrokastritis, A.; Rogdakis, E. Cloning, characterization and computational analysis of the 5 regulatory region of ovine glucose 6-phosphate dehydrogenase gene (2007), Comp. Biochem. Physiol. B, 147, 627-634.
[Hasmann 2007b] Hasmann, F.A.; Gurpilhares, D.B.; Roberto, I.C.; Converti, A.; Pessoa, A. New combined kinetic and thermodynamic approach to model glucose-6-phosphate dehydrogenase activity and stability (2007), Enzyme Microb. Technol., 40, 849-858.
[Sung 2007] Sung, J.Y.; Lee, Y.N. Isoforms of glucose 6-phosphate dehydrogenase in Deinococcus radiophilus (2007), J. Microbiol., 45, 318-325.
[Cordeiro 2009] Cordeiro, A.T.; Thiemann, O.H.; Michels, P.A. Inhibition of Trypanosoma brucei glucose-6-phosphate dehydrogenase by human steroids and their effects on the viability of cultured parasites (2009), Bioorg. Med. Chem., 17, 2483-2489.
[Polimeni 2008] Polimeni, M.; Gazzano, E.; Ghiazza, M.; Fenoglio, I.; Bosia, A.; Fubini, B.; Ghigo, D. Quartz inhibits glucose 6-phosphate dehydrogenase in murine alveolar macrophages (2008), Chem. Res. Toxicol., 21, 888-894.
[Gupte 2008] Gupte, S.A. Glucose-6-phosphate dehydrogenase: a novel therapeutic target in cardiovascular diseases (2008), Curr. Opin. Investig. Drugs, 9, 993-1000.
[Ortega-Camarillo 2009] Ortega-Camarillo, C.; Gonzalez-Gonzalez, A.; Vergara-Onofre, M.; Gonzalez-Padilla, E.; Avalos-Rodriguez, A.; Gutierrez-Rodriguez, M.E.; Arriaga-Pizano, L.; Cruz, M.; Baiza-Gutman, L.A.; Diaz-Flores, M. Changes in the glucose-6-phosphate dehydrogenase activity in granulosa cells during follicular atresia in ewes (2009), Reproduction, 137, 979-986.
[Zhang 2010] Zhang, Z.; Liew, C.W.; Handy, D.E.; Zhang, Y.; Leopold, J.A.; Hu, J.; Guo, L.; Kulkarni, R.N.; Loscalzo, J.; Stanton, R.C. High glucose inhibits glucose-6-phosphate dehydrogenase, leading to increased oxidative stress and beta-cell apoptosis (2010), FASEB J., 24, 1497-1505.
[Verma 2013] Verma, A.; Suthar, M.K.; Doharey, P.K.; Gupta, S.; Yadav, S.; Chauhan, P.M.; Saxena, J.K. Molecular cloning and characterization of glucose-6-phosphate dehydrogenase from Brugia malayi (2013), Parasitology, 140, 897-906.
[Nguyen 2014] Nguyen, T.T.; Kitajima, S.; Izawa, S. Importance of glucose-6-phosphate dehydrogenase (G6PDH) for vanillin tolerance in Saccharomyces cerevisiae (2014), J. Biosci. Bioeng., 118, 263-269.
[De la Rosa 2021] De la Rosa, A.; Gomez-Cabrera, M.; Vinue, A.; Gonzalez-Navarro, H.; Sanchez-Andres, J.; Vina, J. Overexpression of glucose 6 phosphate dehydrogenase preserves mouse pancreatic beta cells function until late in life (2021), Free Radic. Biol. Med., 164, 149-153 .
[Kwolek-Mirek 2019] Kwolek-Mirek, M.; Maslanka, R.; Molon, M. Disorders in NADPH generation via pentose phosphate pathway influence the reproductive potential of the Saccharomyces cerevisiae yeast due to changes in redox status (2019), J. Cell. Biochem., 120, 8521-8533 .